Povidone
Homo sapiens, Comparative Toxicogenomics Database, MeSH D011205

Povidone affects the expression of mRNA:
- OCLN (PMID 19729060)

Interactions in context:
- [Silver co-treated with Povidone] affects the expression of CASP3 protein (PMID 27387714)
- [Silver co-treated with Povidone] results in decreased expression of CASP3 mRNA (PMID 27387714)
- [Silver co-treated with Povidone] results in decreased expression of CDKN1A mRNA (PMID 27387714)
- [Silver co-treated with Povidone] results in decreased expression of CDKN1A protein (PMID 27387714)
- [Silver co-treated with Povidone] results in increased expression of H2AX protein modified form (PMID 27387714)
- [Silver co-treated with Povidone] affects the expression of MDM2 protein (PMID 27387714)
- [Silver co-treated with Povidone] results in decreased expression of MDM2 mRNA (PMID 27387714)
- [Silver co-treated with Povidone] results in increased expression of SOD2 mRNA (PMID 27387714)
- [Silver co-treated with Povidone] results in increased expression of SOD2 protein (PMID 27387714)
- [Silver co-treated with Povidone] affects the phosphorylation of TP53 protein (PMID 27387714)
- [Silver co-treated with Povidone] results in decreased expression of TP53 mRNA (PMID 27387714)
- [Silver co-treated with Povidone] results in decreased expression of TP53 protein (PMID 27387714)

Effects on cell and tissue processes:
- [Silver co-treated with Povidone] results in increased histone H3 acetylation, in Lung, Cell Line, Tumor (PMID 27387714)
- [Silver co-treated with Povidone] results in increased positive regulation of apoptotic process, in Lung, Cell Line, Tumor (PMID 27387714)
- [Silver co-treated with Povidone] results in increased positive regulation of DNA methylation, in Lung, Cell Line, Tumor (PMID 27387714)
- [Silver co-treated with Povidone] results in increased positive regulation of reactive oxygen species biosynthetic process, in Lung, Cell Line, Tumor (PMID 27387714)
